Reaction: NAD+ + 2-Hydroxy-2-hydropyrone-4,6-dicarboxylate <-> NADH + H+ + 2-Pyrone-4,6-dicarboxylate (SABIO-RK)